Sodium oxybate Drug Metabolism Action Pathway (PW145953)

Organism: Homo sapiens
Category: Drug Action

Compounds and other labels in the diagram:
Sodium